EC 1.14.13.191: ent-sandaracopimaradiene 3-hydroxylase (BRENDA)
Class: Oxidoreductases > Acting on paired donors, with incorporation or reduction of molecular oxygen > With NADH or NADPH as one donor, and incorporation of one atom of oxygen into the other donor
transferred to EC 1.14.14.70